Pralidoxime Compounds
Rattus norvegicus, Comparative Toxicogenomics Database, MeSH D011220

Effects on cell and tissue processes:
- Pralidoxime Compounds inhibits the reaction [Sarin results in decreased cholinesterase activity], in Blood (PMID 27129421)
